Organism: Arabidopsis thaliana
Source: AGRIS AtRegNet

Targets (1):
- GUT2 (AT1G27440), Exostosin family protein: direct, Taylor-Teeples et al. 2014, PMID 25533953

Regulon: WRKY20 regulon
Regulator gene: AT4G26640, WRKY family transcription factor family protein
